Pathway figure: Key signaling nodes in prostate cancer that regulate epithelial plasticity
Paper: The role of epithelial plasticity in prostate cancer dissemination and treatment resistance. Rhonda L. Bitting, et al. Cancer Metastasis Rev. ;33(0):441-468. PMC4230790, F3
Text mining of the figure suggests these Homo sapiens genes: GAS6, IL6, CDH1, CTNNB1, EGFR, EZH2, CLU, STAT3, PTEN, AR, CDH2, ERG

Caption: Key signaling nodes in prostate cancer that regulate epithelial plasticity. This is a simplified and broad schematic describing the interplay of EP signaling and transcription with AR in aggressive PC. Signaling through multiple and interacting pathways leads to EMT through a variety of mechanisms. Signaling by EGFs, IL6, GAS6, chemokines, and TGF-β, through their respective receptors, can lead to increased expression of EMT transcription factors (TFs). EMT TFs, including but not limited to TWIST, SNAIL, Slug, and ZEB1/2, can then upregulate mesenchymal biomarker expression (e.g., N-cadherin, vimentin, OB-cadherin) and downregulate E-cadherin expression. TWIST also inhibits FGFR2 expression. These TFs can interact with AR in varying ways. For example, TWIST and Slug can activate AR, while ZEB 1 and AR are reciprocal inhibitors of each other. AR also upregulates NKX3-1, which in turn represses TWIST. When Wnt ligands are present, β-catenin moves to the nucleus and activates target genes linked to EMT and survival. β-Catenin can also act as a cofactor with AR. DAB2IP negatively regulates Ras and NF-κB signaling and, when epigenetically silenced by EZH2, leads to EMT and PC metastasis through activation of the Ras and NF-κB pathways. Loss of DAB2IP also activates AR through phosphorylation by Src kinase and β-catenin pathways. AR activation can lead to increased TMPRSS2-ERG fusion, which in turn can activate EMT through ZEB1/2 and increase β-catenin signaling. FGFs signal through the PI3K/Akt pathway to promote tumor proliferation, and the PI3K/Akt pathway also negatively regulates AR. DHT is the AR ligand, and when available to tumor cells, also promotes growth. Note that not all pathways discussed in the manuscript are shown in this figure
